ZFYVE26: innate immunity interactions
Curated in InnateDB. Organism: Homo sapiens.

- ALAS1 interacts with ZFYVE26 (physical association). two hybrid, PMID 25416956